Pathway figure: Focus on Early Events: Pathogenesis of Pulmonary Arterial Hypertension Development
Paper: Focus on Early Events: Pathogenesis of Pulmonary Arterial Hypertension Development. Olga Rafikova, et al. Antioxid Redox Signal. 2019 Nov 1;31(13):933-953. PMC6765063, F2

Caption: The generalized metabolic disturbances in PAH lungs indicated by the untargeted metabolic profiling. A central role of mitochondrial metabolism in reprogramming is attributed to a decrease in oxidative phosphorylation due to respiratory chain deficiency and reduced glucose oxidation due to pyruvate dehydrogenase deficiency. Reduction in fatty acid transport leads to a decrease in fatty acid oxidation. TCA cycle metabolites flux is upregulated by anaplerotic reactions that are required for the building blocks production for cellular proliferation instead of energy metabolism. This mitochondrial metabolic shift is accompanied with an increase in glycolysis for the energy demand and downstream of glycolysis metabolic pathways such as pentose phosphate pathway, nucleotide biosynthesis, and increased glycosylation, leading to proliferation and ECM remodeling. Another point of dysregulation is the nitric oxide and urea cycles, leading to vasoconstriction, increased reactive oxygen species/reactive nitrogen species, and polyamines production. Overall metabolic shift in lungs favors proliferation and dysfunction of cellular roles in all varieties of vascular cells. ECM, extracellular matrix; NO, nitric oxide; PAH, pulmonary arterial hypertension; TCA, tricarboxylic acid. Color images are available online.
